MNXR132935: reaction in the MetaNetX namespace

Reaction: 2-oxoglutarate + UDP-4-amino-4,6-dideoxy-N-acetyl-D-galactose = UDP-4-keto-6-deoxy-N-acetyl-D-glucose + glutamate
Not balanced or not checked.
Compounds:
- 2-oxoglutarate (MNXM1368744; chebi:16810), C5H4O5, charge -2, SMILES O=C([O-])CCC(=O)C(=O)[O-]
- UDP-4-amino-4,6-dideoxy-N-acetyl-D-galactose (MNXM169363; sabiorkM:20889)
- UDP-4-keto-6-deoxy-N-acetyl-D-glucose (MNXM169364; sabiorkM:20890)
- glutamate (MNXM741172; chebi:14321), C5H8NO4, charge -1, SMILES [NH3+]C(CCC(=O)[O-])C(=O)[O-]
EC numbers: 2.6.1

The same reaction in each source database:
- SABIO-RK 6770: Glutamate + UDP-4-keto-6-deoxy-N-acetyl-D-glucose = 2-Oxoglutarate + UDP-4-amino-4,6-dideoxy-N-acetyl-D-galactose
